Apbb1 (amyloid beta precursor protein binding family B member 1)
Rattus norvegicus, PhosphoSitePlus regulatory sites

Protein type: Adaptor/scaffold; Apoptosis; Transcription regulation
UniProt: P46933

Modified sites with a known effect (1):
- S611 phosphorylation: ECRVRFLsFLAVGRD | domain PID | function: intracellular localization | PMID 18304449
